# Trimipramine
KEGG drug group DG00931

Class:
- Neuropsychiatric agent
- DG01730  Non-selective monoamine reuptake inhibitor
- DG01728  Tricyclic antidepressant

Members:
- D00394  Trimipramine (USAN/INN)
- D02408  Trimipramine maleate (JAN/USP)  <JP/US>

Comment:
- ATC code: N06AA06
